Pathway figure: Fleshy fruit ripening: from transcription factors to epigenetic modifications
Paper: Regulation of fleshy fruit ripening: from transcription factors to epigenetic modifications. Xiuming Li, et al. Hortic Res. 2022;9:uhac013. PMC9035223, F3

Caption: Proposed model for m6A-induced ripening in tomato and strawberry fruits. a In climacteric tomato, SlALKBH2, an m6A demethylase, demethylates the m6A modifications on SlDML2 mRNA, which encodes a DNA demethylase gene required for tomato fruit ripening. SlDML2 can in turn regulate SLALKBH2 expression though DNA 5mC demethylation. b In non-climacteric strawberry fruit, m6A methyltransferases MTA and MTB target NCED5, ABAR, and AREB1 in the ABA biosynthesis or signaling pathway, enhancing mRNA stability of NCED5 and AREB1 as well as translation of ABAR; therefore, enhanced ABA biosynthesis and signaling positively regulate the ripening of strawberry fruit.
